Complex: GNB5-GPR179-RGS7 complex
Species: Homo sapiens
Database: CORUM
Description: Experiments revealed that RGS7 and RGS11 colocalize with GPR179 at the dendritic tips of the ON bipolar cells.
Functions: plasma membrane; G protein-coupled receptor signaling pathway; visual perception; dark adaptation
Cell line: HEK293T/17 cells
Purification: anti tag coimmunoprecipitation
Reference: PMID 22689652

Subunits (3):
- GNB5 (G protein subunit beta 5): Guanine nucleotide-binding protein subunit beta-5
- GPR179 (G protein-coupled receptor 179): Probable G-protein coupled receptor 179
- RGS7 (regulator of G protein signaling 7): Regulator of G-protein signaling 7
